Receptor: Tecta
Organism: Mus musculus
Protein name: Alpha-tectorin

Ligands in cell-cell communication lists:
- Ceacam16 (Cell adhesion molecule CEACAM16): listed by CellTalkDB, ConnectomeDB2025, LIANA mouse consensus; PMID 25080593